# C5a-C6a:S2a+*-*+O6a:C2c+O5a-C2c+O6a
KEGG reaction class RC00978 (atom-type changes at the reaction centre, the different atoms and the matched atoms)

## Substrate-product pairs
  Mesaconate / 2-Methylfumaryl-CoA
  trans-2-Methyl-5-isopropylhexa-2,5-dienoic acid / trans-2-Methyl-5-isopropylhexa-2,5-dienoyl-CoA
  cis-2-Methyl-5-isopropylhexa-2,5-dienoic acid / cis-2-Methyl-5-isopropylhexa-2,5-dienoyl-CoA

## Reactions
  Mesaconate + CoA <=> 2-Methylfumaryl-CoA + H2O (R03695)
  cis-2-Methyl-5-isopropylhexa-2,5-dienoic acid + ATP + CoA <=> cis-2-Methyl-5-isopropylhexa-2,5-dienoyl-CoA + AMP + Diphosphate (R06409)
  trans-2-Methyl-5-isopropylhexa-2,5-dienoic acid + ATP + CoA <=> trans-2-Methyl-5-isopropylhexa-2,5-dienoyl-CoA + AMP + Diphosphate (R06410)
  Succinyl-CoA + Mesaconate <=> Succinate + 2-Methylfumaryl-CoA (R10904)

## Pathways
  Glyoxylate and dicarboxylate metabolism (rn00630)
  C5-Branched dibasic acid metabolism (rn00660)
  Pinene, camphor and geraniol degradation (rn00907)
  Metabolic pathways (rn01100)
  Microbial metabolism in diverse environments (rn01120)
  Carbon metabolism (rn01200)

## Orthologs
  succinyl-CoA:mesaconate CoA transferase [EC:2.8.3.26] (K19280)
